Pathway: UDP-N-acetyl-alpha-D-glucosamine biosynthesis
Organism: Thioalkalivibrio sulfidiphilus (strain HL-EbGR7)

Class: Nucleotide-sugar biosynthesis

Sub-pathway: N-acetyl-alpha-D-glucosamine 1-phosphate from alpha-D-glucosamine 6-phosphate (route II)
Step 2 of 2: Bifunctional protein GlmU, gene glmU (Tgr7_3303), UniProt B8GRB6, EC 2.7.7.23, 2.3.1.157
  alpha-D-glucosamine 1-phosphate + acetyl-CoA = N-acetyl-alpha-D-glucosamine 1-phosphate + CoA + H(+) [RHEA:13725]
  N-acetyl-alpha-D-glucosamine 1-phosphate + UTP + H(+) = UDP-N-acetyl-alpha-D-glucosamine + diphosphate [RHEA:13509]
  Cofactors: Mg(2+)
  Location: Cytoplasm
  Function: Catalyzes the last two sequential reactions in the de novo biosynthetic pathway for UDP-N-acetylglucosamine (UDP-GlcNAc). The C-terminal domain catalyzes the transfer of acetyl group from acetyl coenzyme A to glucosamine-1-phosphate (GlcN-1-P) to produce N-acetylglucosamine-1-phosphate (GlcNAc-1-P), which is converted into UDP-GlcNAc by the transfer of uridine 5-monophosphate (from uridine 5-triphosphate), a reaction catalyzed by the N-terminal domain.
  Evidence for the pathway: by sequence model

Sub-pathway: UDP-N-acetyl-alpha-D-glucosamine from N-acetyl-alpha-D-glucosamine 1-phosphate
Step 1 of 1: Bifunctional protein GlmU, gene glmU (Tgr7_3303), UniProt B8GRB6, EC 2.7.7.23, 2.3.1.157
  alpha-D-glucosamine 1-phosphate + acetyl-CoA = N-acetyl-alpha-D-glucosamine 1-phosphate + CoA + H(+) [RHEA:13725]
  N-acetyl-alpha-D-glucosamine 1-phosphate + UTP + H(+) = UDP-N-acetyl-alpha-D-glucosamine + diphosphate [RHEA:13509]
  Cofactors: Mg(2+)
  Location: Cytoplasm
  Evidence for the pathway: by sequence model
